MNXR186329: reaction in the MetaNetX namespace

Reaction: Reduced flavin + L-dihomomethionine + O2 = Flavin + N-hydroxy-L-dihomomethionine + H2O
Not balanced or not checked.

The same reaction in each source database:
- ModelSEED rxn45486: O2 + Dihomomethionine + Reduced flavin = H2O + 2 H+ + Flavin + N-hydroxydihomomethionine
